One subsystem of OptFlux repository model iTO977, a genome-scale metabolic model of Saccharomyces cerevisiae S288C: 2 reactions and 1 gene.

- Thiamin monophosphate_C12H17N4O4PS => phosphate_H3O4P + thiamin_C12H17N4OS in the extracellular. thiamin phosphatase, extracellular, encoded by PHO3.
- Thiamine diphosphate_C12H18N4O7P2S => 2 phosphate_H3O4P + thiamin_C12H17N4OS in the extracellular. thiamin diphosphatase, extracellular, encoded by PHO3.

Subsystem: Thiamine Metabolism